S-adenosyl-L-methionine biosynthesis in Jannaschia sp. (strain CCS1)

Class: Amino-acid biosynthesis

Sub-pathway: S-adenosyl-L-methionine from L-methionine
Step 1 of 1: S-adenosylmethionine synthase, gene metK (Jann_0706), UniProt Q28UI9, EC 2.5.1.6
  L-methionine + ATP + H2O = S-adenosyl-L-methionine + phosphate + diphosphate [RHEA:21080]
  Cofactors: Mg(2+), K(+)
  Location: Cytoplasm
  Evidence for the pathway: by sequence model
